# HutC regulon

Organism: Pseudoalteromonas haloplanktis TAC125
Source: RegPrecise 3
Regulator type: Transcription factor
Size: 4 genes in 2 operons
Method: comparative genomics reconstruction; positions are relative to the first gene's start codon

Regulated operons:
- hutC-hutU-hutH. Site: CATCTTGTATATACAAGGTA at -70 (score 5.3). Genes: hutC (PSHAa2738): Histidine utilization repressor, GntR family; hutU (PSHAa2739): Urocanate hydratase (EC 4.2.1.49); hutH (PSHAa2740): Histidine ammonia-lyase (EC 4.3.1.3).
- hutI. Site: TACCTTGTATATACAAGATG at -70 (score 5.3). Genes: hutI (PSHAa2737): Imidazolonepropionase (EC 3.5.2.7).

Biological process: Histidine utilization
Effector: cis-Urocanic acid
Regulator family: GntR/Others
Regulator locus tag: PSHAa2738
Regulog: HutC - Alteromonadales
